Relations between molecules in a Homo sapiens pathway from PathBank.
Pathway Commons derived these pairs by rule from the database's reactions. Any PMIDs belong to those reactions, and may not test the pair.

ATP is used to produce adenosine 5'-monophosphate, diphosphate(4-).

Genes (0): 
Small molecules (3): ATP; adenosine 5'-monophosphate; diphosphate(4-)

Pathway: Troleandomycin Action Pathway